Trichostrongylus retortaeformis (SBML model, repository sybila/bn-ck-analysis)

Publication: PMID 22253585

Co-infections alter the host immune response but how the systemic and local processes at the site of infection interact is still unclear. The majority of studies on co-infections concentrate on one of the infecting species, an immune function or group of cells and often focus on the initial phase of the infection. Here, we used a combination of experiments and mathematical modelling to investigate the network of immune responses against single and co-infections with the respiratory bacterium Bordetella bronchiseptica and the gastrointestinal helminth Trichostrongylus retortaeformis. Our goal was to identify representative mediators and functions that could capture the essence of the host immune response as a whole, and to assess how their relative contribution dynamically changed over time and between single and co-infected individuals. Network-based discrete dynamic models of single infections were built using current knowledge of bacterial and helminth immunology; the two single infection models were combined into a co-infection model that was then verified by our empirical findings. Simulations showed that a T helper cell mediated antibody and neutrophil response led to phagocytosis and clearance of B. bronchiseptica from the lungs. This was consistent in single and co-infection with no significant delay induced by the helminth. In contrast, T. retortaeformis intensity decreased faster when co-infected with the bacterium. Simulations suggested that the robust recruitment of neutrophils in the co-infection, added to the activation of IgG and eosinophil driven reduction of larvae, which also played an important role in single infection, contributed to this fast clearance. Perturbation analysis of the models, through the knockout of individual nodes (immune cells), identified the cells critical to parasite persistence and clearance both in single and co-infections. Our integrated approach captured the within-host immuno-dynamics of bacteria-helminth infection and identified key components that can be crucial for explaining individual variability between single and co-infections in natural populations.

Compartments: extracellular; cytosol

Species
- IS [extracellular]: symbol S_21; fixed. T. retortaeformis Larvae (mouse)
- IL4II [cytosol]: symbol S_1; initial 0; levels 0-1. Interleukin 4 in systemic compartment (mouse) UniProt AccessionID: P07750
- IL5 [cytosol]: symbol S_2; initial 0; levels 0-1. Interleukin 5 (mouse) UniProt AccessionID: P04401
- PIC [cytosol]: symbol S_3; initial 0; levels 0-1. Pro-inflammatory cytokines (mouse) for more info: http://www.ncbi.nlm.nih.gov/mesh/68016207
- IL12II [cytosol]: symbol S_4; initial 0; levels 0-1. Interleukin 12 in systemic compartment (mouse)
- DCII [cytosol]: symbol S_5; initial 0; levels 0-1. Dendritic cells in the systemic compartment, more info: http://www.ncbi.nlm.nih.gov/mesh/68003713
- IL10I [cytosol]: symbol S_6; initial 0; levels 0-1. Interleukin 10 in lungs/small intestine (mouse) UniProt AccessionID: P18893
- EL [cytosol]: symbol S_7; initial 0; levels 0-1. resident eosinophils (mouse) for more info: http://www.ncbi.nlm.nih.gov/mesh/68004804
- EC [cytosol]: symbol S_8; initial 0; levels 0-1. Epithelial cells in lung/intestine (mouse) for more info: http://www.ncbi.nlm.nih.gov/mesh/68004847
- Th1II [cytosol]: symbol S_9; initial 0; levels 0-1. T helper cells subtype I in systemic compartment (mouse)
- IgG [cytosol]: symbol S_10; initial 0; levels 0-1. Antibody G (mouse)
- IL4I [cytosol]: symbol S_11; initial 0; levels 0-1. Interleukin 4 in the small intestines/lungs (mouse) UniProt AccessionID: P07750
- Th2I [cytosol]: symbol S_12; initial 0; levels 0-1. Th2 cells in lungs/small intestine (mouse)
- Th2II [cytosol]: symbol S_13; initial 0; levels 0-1. Th2 cells in systemic compartment (mouse) for more info: http://www.ncbi.nlm.nih.gov/mesh/68018418
- EL2 [cytosol]: symbol S_14; initial 0; levels 0-1. recruited eosinophils (mouse) for more info: http://www.ncbi.nlm.nih.gov/mesh/68004804
- Th1I [cytosol]: symbol S_15; initial 0; levels 0-1. T helper cells subtype I in lungs/small intestine (mouse)
- BC [cytosol]: symbol S_16; initial 0; levels 0-1. B-Lymphocytes. See link: http://www.ncbi.nlm.nih.gov/mesh/68001402
- TEL [cytosol]: symbol S_17; initial 0; levels 0-1. total eosinophils (mouse) for more info: http://www.ncbi.nlm.nih.gov/mesh/68004804
- AD [cytosol]: symbol S_18; initial 0; levels 0-1. T. retortaeformis- a gastrointestinal helmith (mouse)
- DCI [cytosol]: symbol S_19; initial 0; levels 0-1. Dendritic cells in lungs/small intestine, for more info: http://www.ncbi.nlm.nih.gov/mesh/68003713
- T0 [cytosol]: symbol S_20; initial 0; levels 0-1. Naive T cells (mouse)
- IgE [cytosol]: symbol S_22; initial 0; levels 0-1. Antibody E (mouse)
- IL13 [cytosol]: symbol S_23; initial 0; levels 0-1. Interleukin 13 (mouse) UniProt AccessionID: P20109
- IFNgI [cytosol]: symbol S_24; initial 0; levels 0-1. Interferon gamma in lungs/small intestine (mouse)
- NE [cytosol]: symbol S_25; initial 0; levels 0-1. Recruited neutrophils (mouse) for more info: http://www.ncbi.nlm.nih.gov/mesh/68009504
- IgA [cytosol]: symbol S_26; initial 0; levels 0-1. Antibody A (mouse)

Logical rules
- IL4II [cytosol]: level 1 if S_14 = 1 or S_13 = 1 and not (S_4 = 1) or S_5 = 1 and S_20 = 1 and not (S_4 = 1); otherwise 0
   inputs: IL12II [cytosol] (inhibits), EL2 [cytosol] (activates), DCII [cytosol] (activates), T0 [cytosol] (activates), Th2II [cytosol] (activates)
   DCII in conjunction T0 positively regulates IL4II [1]. Th2II positively regulates IL4II [1]. IL12II negatively regulates IL4II [1]. EL2 negatively regulates IL4II [1].
- IL5 [cytosol]: level 1 if S_14 = 1 or S_12 = 1; otherwise 0
   inputs: EL2 [cytosol] (activates), Th2I [cytosol] (activates)
   EL2 activates IL5 [1]. Th2I activates IL5 [1,2,3,4,5,6,7,8].
- PIC [cytosol]: level 1 if S_8 = 1 and not (S_26 = 1 or S_6 = 1); otherwise 0
   inputs: IgA [cytosol] (inhibits), EC [cytosol] (activates), IL10I [cytosol] (inhibits)
   EC positively regulates PIC [1]. IgA negatively regulates PIC [1]. IL10I negatively regulates PIC [1].
- IL12II [cytosol]: level 1 if S_5 = 1 and S_20 = 1 and not (S_1 = 1); otherwise 0
   inputs: IL4II [cytosol] (inhibits), DCII [cytosol] (activates), T0 [cytosol] (activates)
   DCII in conjunction with T0 positively regulates IL12II [1]. IL4II negatively regulates IL12II [1].
- DCII [cytosol]: level 1 if S_19 = 1; otherwise 0
   inputs: DCI [cytosol] (activates)
   DCI positively regulates DCII [1].
- IL10I [cytosol]: level 1 if S_12 = 1; otherwise 0
   inputs: Th2I [cytosol] (activates)
   Th2I positively regulates Il10I [1].
- EL [cytosol]: level 1 if S_21 = 1 and not (S_14 = 1); otherwise 0
   inputs: IS [extracellular] (activates), EL2 [cytosol] (inhibits)
   IS positively regulates EL [1,2]. El2 negatively regulates EL [1].
- EC [cytosol]: level 1 if S_18 = 1 or S_21 = 1; otherwise 0
   inputs: IS [extracellular] (activates), AD [cytosol] (activates)
   AD positively regulates EC [1]. IS positively regulates EC [1].
- Th1II [cytosol]: level 1 if S_5 = 1 and S_4 = 1 and S_20 = 1; otherwise 0
   inputs: IL12II [cytosol] (activates), DCII [cytosol] (activates), T0 [cytosol] (activates)
   DCII in conjuction with T0 and Il12II positively regulates Th1II [1].
- IgG [cytosol]: level 1 if S_16 = 1; otherwise 0
   inputs: BC [cytosol] (activates)
   BC positively regulates IgG [1].
- IL4I [cytosol]: level 1 if S_1 = 1; otherwise 0
   inputs: IL4II [cytosol] (activates)
   IL4II positively regulates IL4I [1].
- Th2I [cytosol]: level 1 if S_13 = 1; otherwise 0
   inputs: Th2II [cytosol] (activates)
   Th2II positively regulates Th2I [1].
- Th2II [cytosol]: level 1 if S_5 = 1 and S_20 = 1 and not (S_4 = 1); otherwise 0
   inputs: IL12II [cytosol] (inhibits), DCII [cytosol] (activates), T0 [cytosol] (activates)
   DCII in conjunction with T0 activates Th2II [1]. IL12II inhibites Th2II [1].
- EL2 [cytosol]: level 1 if S_23 = 1 and S_2 = 1 or S_22 = 1 and S_2 = 1; otherwise 0
   inputs: IgE [cytosol] (activates), IL5 [cytosol] (activates), IL13 [cytosol] (activates)
   IL5 in conjunction with IgE activates EL2 [1]. IL5 in conjunction with IL13 activates EL2 [1].
- Th1I [cytosol]: level 1 if S_9 = 1; otherwise 0
   inputs: Th1II [cytosol] (activates)
   Th1II positively regulates Th1I [1].
- BC [cytosol]: level 1 if S_20 = 1 or S_16 = 1; otherwise 0
   inputs: T0 [cytosol] (activates), BC [cytosol] (activates)
   T0 positively regulates BC. BC positively regulates itself [1].
- TEL [cytosol]: level 1 if S_14 = 1 or S_7 = 1; otherwise 0
   inputs: EL2 [cytosol] (activates), EL [cytosol] (activates)
   EL positively regulates TEL [1]. EL2 positively regulates TEL [1].
- AD [cytosol]: level 1 if S_21 = 1 and not (S_10 = 1 and S_25 = 1) or S_18 = 1 and not (S_10 = 1 and S_25 = 1); otherwise 0
   inputs: IS [extracellular] (activates), NE [cytosol] (activates), AD [cytosol] (activates), IgG [cytosol] (inhibits)
   IS positively regulates AD [1]. AD positively regulates AD [1,2,3]. NE negatively regulates AD [1,2,3]. IgG negatively regulates AD [1].
- DCI [cytosol]: level 1 if S_3 = 1; otherwise 0
   inputs: PIC [cytosol] (activates)
   PIC positively regulates DCI [1].
- T0 [cytosol]: level 1 if S_5 = 1; otherwise 0
   inputs: DCII [cytosol] (activates)
   DCII positively regulates T0 [1].
- IgE [cytosol]: level 1 if S_23 = 1 and S_16 = 1 or S_1 = 1 and S_16 = 1; otherwise 0
   inputs: IL4II [cytosol] (activates), BC [cytosol] (activates), IL13 [cytosol] (activates)
   BC in conjunction with IL13 positively regulate IgE [1]. BC in conjunction with IL4II positively regulate IgE [1].
- IL13 [cytosol]: level 1 if S_7 = 1 and S_21 = 1 or S_12 = 1 or S_14 = 1; otherwise 0
   inputs: IS [extracellular] (activates), EL2 [cytosol] (activates), EL [cytosol] (activates), Th2I [cytosol] (activates)
   IS and EL in conjunction activate IL13 [1,9]. EL2 positively regulates IL13 [1]. Th2I activates IL13 [1,2,3,4,5,6,7,8]
- IFNgI [cytosol]: level 1 if S_19 = 1 or S_15 = 1; otherwise 0
   inputs: DCI [cytosol] (activates), Th1I [cytosol] (activates)
   DCI positively regulates IFNgI [1,2]. Th1I activates IFNgI [1].
- NE [cytosol]: level 1 if S_24 = 1 and not (S_11 = 1 or S_6 = 1) or S_3 = 1 and S_18 = 1 and not (S_11 = 1 or S_6 = 1); otherwise 0
   inputs: AD [cytosol] (activates), IFNgI [cytosol] (activates), IL4I [cytosol] (inhibits), IL10I [cytosol] (inhibits), PIC [cytosol] (activates)
   PIC in conjunction with AD activate NE [1]. IFNgI positively regulates NE [1]. IL4I negatively regulates NE [1]. IL10I inhibits NE [1].
- IgA [cytosol]: level 1 if S_16 = 1 and S_21 = 1; otherwise 0
   inputs: IS [extracellular] (activates), BC [cytosol] (activates)
   BC activates IgA [1]. IS activates IgA [1].